MNXR167710: reaction in the MetaNetX namespace

Reaction: reduced [NADPH--hemoprotein reductase] (MNXM1090405) + (5Z,8Z,11Z,14Z)-eicosatetraenoate (MNXM1107770) + O2 (MNXM735438) = oxidized [NADPH--hemoprotein reductase] (MNXM1090406) + (18R)-hydroxy-(5Z,8Z,11Z,14Z)-eicosatetraenoate (MNXM14054) + H2O (WATER)
Not balanced or not checked.
Compounds:
- reduced [NADPH--hemoprotein reductase] (MNXM1090405; rheaG:11964)
- (5Z,8Z,11Z,14Z)-eicosatetraenoate (MNXM1107770; chebi:32395), C20H31O2, charge -1, SMILES CCCCC/C=C\C/C=C\C/C=C\C/C=C\CCCC(=O)[O-]
- O2 (MNXM735438; chebi:15379), O2, charge 0, SMILES O=O
- oxidized [NADPH--hemoprotein reductase] (MNXM1090406; rheaG:11965)
- (18R)-hydroxy-(5Z,8Z,11Z,14Z)-eicosatetraenoate (MNXM14054; chebi:90790), C20H31O3, charge -1, SMILES CC[C@@H](O)CC/C=C\C/C=C\C/C=C\C/C=C\CCCC(=O)[O-]
- H2O (WATER; mnx:WATER), H2O, charge 0, SMILES [H]O[H]

The same reaction in each source database:
- Rhea 39811: (5Z,8Z,11Z,14Z)-eicosatetraenoate + reduced [NADPH--hemoprotein reductase] + O2 = 18-hydroxy-(5Z,8Z,11Z,14Z)-eicosatetraenoate + oxidized [NADPH--hemoprotein reductase] + H2O + H(+)
- Rhea 48736: (5Z,8Z,11Z,14Z)-eicosatetraenoate + reduced [NADPH--hemoprotein reductase] + O2 = (18R)-hydroxy-(5Z,8Z,11Z,14Z)-eicosatetraenoate + oxidized [NADPH--hemoprotein reductase] + H2O + H(+)
